Topotecan (part 9 of 10)
Rattus norvegicus, Comparative Toxicogenomics Database, MeSH D019772

- [Oxaliplatin co-treated with Topotecan] results in increased expression of SGPL1 mRNA (PMID 25729387)
- [Oxaliplatin co-treated with Topotecan] results in increased expression of SH2B2 mRNA (PMID 25729387)
- [Oxaliplatin co-treated with Topotecan] results in decreased expression of SH2D4A mRNA (PMID 25729387)
- [Oxaliplatin co-treated with Topotecan] results in increased expression of SH3BGRL2 mRNA (PMID 25729387)
- [Oxaliplatin co-treated with Topotecan] results in decreased expression of SH3BP5 mRNA (PMID 25729387)
- [Oxaliplatin co-treated with Topotecan] results in decreased expression of SH3TC2 mRNA (PMID 25729387)
- [Oxaliplatin co-treated with Topotecan] results in decreased expression of SH3YL1 mRNA (PMID 25729387)
- [Oxaliplatin co-treated with Topotecan] results in increased expression of SHISA5 mRNA (PMID 25729387)
- [Oxaliplatin co-treated with Topotecan] results in increased expression of SHOX2 mRNA (PMID 25729387)
- [Oxaliplatin co-treated with Topotecan] results in increased expression of SHPK mRNA (PMID 25729387)
- [Oxaliplatin co-treated with Topotecan] results in decreased expression of SHQ1 mRNA (PMID 25729387)
- [Oxaliplatin co-treated with Topotecan] results in increased expression of SIGLEC5 mRNA (PMID 25729387)
- [Oxaliplatin co-treated with Topotecan] results in decreased expression of SIK2 mRNA (PMID 25729387)
- [Oxaliplatin co-treated with Topotecan] results in decreased expression of SIN3A mRNA (PMID 25729387)
- [Oxaliplatin co-treated with Topotecan] results in increased expression of SIPA1L2 mRNA (PMID 25729387)
- [Oxaliplatin co-treated with Topotecan] results in decreased expression of SIVA1 mRNA (PMID 25729387)
- [Oxaliplatin co-treated with Topotecan] results in increased expression of SIX1 mRNA (PMID 25729387)
- [Oxaliplatin co-treated with Topotecan] results in decreased expression of SKA1 mRNA (PMID 25729387)
- [Oxaliplatin co-treated with Topotecan] results in decreased expression of SKA2 mRNA (PMID 25729387)
- [Oxaliplatin co-treated with Topotecan] results in decreased expression of SKA3 mRNA (PMID 25729387)
- [Oxaliplatin co-treated with Topotecan] results in increased expression of SKAP1 mRNA (PMID 25729387)
- [Oxaliplatin co-treated with Topotecan] results in decreased expression of SKIC3 mRNA (PMID 25729387)
- [Oxaliplatin co-treated with Topotecan] results in decreased expression of SKP2 mRNA (PMID 25729387)
- [Oxaliplatin co-treated with Topotecan] results in increased expression of SLAMF9 mRNA (PMID 25729387)
- [Oxaliplatin co-treated with Topotecan] results in decreased expression of SLBP mRNA (PMID 25729387)
- [Oxaliplatin co-treated with Topotecan] results in decreased expression of SLC10A7 mRNA (PMID 25729387)
- [Oxaliplatin co-treated with Topotecan] results in decreased expression of SLC11A2 mRNA (PMID 25729387)
- [Oxaliplatin co-treated with Topotecan] results in decreased expression of SLC12A6 mRNA (PMID 25729387)
- [Oxaliplatin co-treated with Topotecan] results in increased expression of SLC12A7 mRNA (PMID 25729387)
- [Oxaliplatin co-treated with Topotecan] results in decreased expression of SLC14A1 mRNA (PMID 25729387)
- [Oxaliplatin co-treated with Topotecan] results in increased expression of SLC15A3 mRNA (PMID 25729387)
- [Oxaliplatin co-treated with Topotecan] results in decreased expression of SLC16A1 mRNA (PMID 25729387)
- [Oxaliplatin co-treated with Topotecan] results in decreased expression of SLC16A10 mRNA (PMID 25729387)
- [Oxaliplatin co-treated with Topotecan] results in increased expression of SLC16A3 mRNA (PMID 25729387)
- [Oxaliplatin co-treated with Topotecan] results in increased expression of SLC18A2 mRNA (PMID 25729387)
- [Oxaliplatin co-treated with Topotecan] results in increased expression of SLC19A2 mRNA (PMID 25729387)
- [Oxaliplatin co-treated with Topotecan] results in increased expression of SLC1A3 mRNA (PMID 25729387)
- [Oxaliplatin co-treated with Topotecan] results in decreased expression of SLC20A1 mRNA (PMID 25729387)
- [Oxaliplatin co-treated with Topotecan] results in increased expression of SLC22A18 mRNA (PMID 25729387)
- [Oxaliplatin co-treated with Topotecan] results in decreased expression of SLC22A23 mRNA (PMID 25729387)
- [Oxaliplatin co-treated with Topotecan] results in decreased expression of SLC22A4 mRNA (PMID 25729387)
- [Oxaliplatin co-treated with Topotecan] results in increased expression of SLC24A3 mRNA (PMID 25729387)
- [Oxaliplatin co-treated with Topotecan] results in decreased expression of SLC25A13 mRNA (PMID 25729387)
- [Oxaliplatin co-treated with Topotecan] results in decreased expression of SLC25A21 mRNA (PMID 25729387)
- [Oxaliplatin co-treated with Topotecan] results in decreased expression of SLC25A37 mRNA (PMID 25729387)
- [Oxaliplatin co-treated with Topotecan] results in decreased expression of SLC25A38 mRNA (PMID 25729387)
- [Oxaliplatin co-treated with Topotecan] results in decreased expression of SLC25A46 mRNA (PMID 25729387)
- [Oxaliplatin co-treated with Topotecan] results in decreased expression of SLC25A52 mRNA (PMID 25729387)
- [Oxaliplatin co-treated with Topotecan] results in increased expression of SLC27A3 mRNA (PMID 25729387)
- [Oxaliplatin co-treated with Topotecan] results in increased expression of SLC28A2 mRNA (PMID 25729387)
- [Oxaliplatin co-treated with Topotecan] results in increased expression of SLC29A1 mRNA (PMID 25729387)
- [Oxaliplatin co-treated with Topotecan] results in increased expression of SLC2A3 mRNA (PMID 25729387)
- [Oxaliplatin co-treated with Topotecan] results in increased expression of SLC2A6 mRNA (PMID 25729387)
- [Oxaliplatin co-treated with Topotecan] results in increased expression of SLC30A1 mRNA (PMID 25729387)
- [Oxaliplatin co-treated with Topotecan] results in decreased expression of SLC30A9 mRNA (PMID 25729387)
- [Oxaliplatin co-treated with Topotecan] results in decreased expression of SLC35D1 mRNA (PMID 25729387)
- [Oxaliplatin co-treated with Topotecan] results in increased expression of SLC37A2 mRNA (PMID 25729387)
- [Oxaliplatin co-treated with Topotecan] results in decreased expression of SLC38A5 mRNA (PMID 25729387)
- [Oxaliplatin co-treated with Topotecan] results in increased expression of SLC39A1 mRNA (PMID 25729387)
- [Oxaliplatin co-treated with Topotecan] results in increased expression of SLC39A14 mRNA (PMID 25729387)
- [Oxaliplatin co-treated with Topotecan] results in decreased expression of SLC43A1 mRNA (PMID 25729387)
- [Topotecan co-treated with Oxaliplatin] results in decreased expression of SLC43A1 mRNA (PMID 25729387)
- [Oxaliplatin co-treated with Topotecan] results in decreased expression of SLC44A1 mRNA (PMID 25729387)
- [Oxaliplatin co-treated with Topotecan] results in decreased expression of SLC46A3 mRNA (PMID 25729387)
- [Oxaliplatin co-treated with Topotecan] results in decreased expression of SLC49A4 mRNA (PMID 25729387)
- [Oxaliplatin co-treated with Topotecan] results in decreased expression of SLC4A1 mRNA (PMID 25729387)
- [Oxaliplatin co-treated with Topotecan] results in increased expression of SLC5A3 mRNA (PMID 25729387)
- [Oxaliplatin co-treated with Topotecan] results in decreased expression of SLC6A20 mRNA (PMID 25729387)
- [Oxaliplatin co-treated with Topotecan] results in increased expression of SLC6A4 mRNA (PMID 25729387)
- [Oxaliplatin co-treated with Topotecan] results in increased expression of SLC6A6 mRNA (PMID 25729387)
- [Oxaliplatin co-treated with Topotecan] results in decreased expression of SLC6A9 mRNA (PMID 25729387)
- [Oxaliplatin co-treated with Topotecan] results in decreased expression of SLC7A1 mRNA (PMID 25729387)
- [Oxaliplatin co-treated with Topotecan] results in decreased expression of SLC7A5 mRNA (PMID 25729387)
- [Oxaliplatin co-treated with Topotecan] results in increased expression of SLFN2 mRNA (PMID 25729387)
- [Oxaliplatin co-treated with Topotecan] results in increased expression of SLFN3 mRNA (PMID 25729387)
- [Oxaliplatin co-treated with Topotecan] results in decreased expression of SLIRP mRNA (PMID 25729387)
- [Oxaliplatin co-treated with Topotecan] results in increased expression of SLIT2 mRNA (PMID 25729387)
- [Oxaliplatin co-treated with Topotecan] results in increased expression of SLIT3 mRNA (PMID 25729387)
- [Oxaliplatin co-treated with Topotecan] results in decreased expression of SLK mRNA (PMID 25729387)
- [Oxaliplatin co-treated with Topotecan] results in increased expression of SLPI mRNA (PMID 25729387)
- [Oxaliplatin co-treated with Topotecan] results in decreased expression of SLTM mRNA (PMID 25729387)
- [Oxaliplatin co-treated with Topotecan] results in decreased expression of SMAD1 mRNA (PMID 25729387)
- [Oxaliplatin co-treated with Topotecan] results in increased expression of SMAD6 mRNA (PMID 25729387)
- [Oxaliplatin co-treated with Topotecan] results in decreased expression of SMAP2 mRNA (PMID 25729387)
- [Oxaliplatin co-treated with Topotecan] results in increased expression of SMARCA1 mRNA (PMID 25729387)
- [Oxaliplatin co-treated with Topotecan] results in decreased expression of SMARCA4 mRNA (PMID 25729387)
- [Oxaliplatin co-treated with Topotecan] results in decreased expression of SMARCC1 mRNA (PMID 25729387)
- [Oxaliplatin co-treated with Topotecan] results in decreased expression of SMARCD2 mRNA (PMID 25729387)
- [Oxaliplatin co-treated with Topotecan] results in increased expression of SMARCD3 mRNA (PMID 25729387)
- [Oxaliplatin co-treated with Topotecan] results in decreased expression of SMC1A mRNA (PMID 25729387)
- [Oxaliplatin co-treated with Topotecan] results in decreased expression of SMC2 mRNA (PMID 25729387)
- [Oxaliplatin co-treated with Topotecan] results in decreased expression of SMC4 mRNA (PMID 25729387)
- [Oxaliplatin co-treated with Topotecan] results in decreased expression of SMCHD1 mRNA (PMID 25729387)
- [Oxaliplatin co-treated with Topotecan] results in increased expression of SMIM3 mRNA (PMID 25729387)
- [Oxaliplatin co-treated with Topotecan] results in decreased expression of SMIM8 mRNA (PMID 25729387)
- [Oxaliplatin co-treated with Topotecan] results in increased expression of SMOC2 mRNA (PMID 25729387)
- [Oxaliplatin co-treated with Topotecan] results in increased expression of SMPD1 mRNA (PMID 25729387)
- [Oxaliplatin co-treated with Topotecan] results in increased expression of SMPD3 mRNA (PMID 25729387)
- [Oxaliplatin co-treated with Topotecan] results in decreased expression of SMPD4 mRNA (PMID 25729387)
- [Oxaliplatin co-treated with Topotecan] results in increased expression of SMPDL3B mRNA (PMID 25729387)
- [Oxaliplatin co-treated with Topotecan] results in decreased expression of SMS mRNA (PMID 25729387)
- [Oxaliplatin co-treated with Topotecan] results in decreased expression of SMURF2 mRNA (PMID 25729387)
- [Oxaliplatin co-treated with Topotecan] results in increased expression of SNAI1 mRNA (PMID 25729387)
- [Oxaliplatin co-treated with Topotecan] results in decreased expression of SND1 mRNA (PMID 25729387)
- [Oxaliplatin co-treated with Topotecan] results in decreased expression of SNHG8 mRNA (PMID 25729387)
- [Oxaliplatin co-treated with Topotecan] results in increased expression of SNN mRNA (PMID 25729387)
- [Oxaliplatin co-treated with Topotecan] results in decreased expression of SNRPD2 mRNA (PMID 25729387)
- [Oxaliplatin co-treated with Topotecan] results in decreased expression of SNRPF mRNA (PMID 25729387)
- [Oxaliplatin co-treated with Topotecan] results in decreased expression of SNRPG mRNA (PMID 25729387)
- [Oxaliplatin co-treated with Topotecan] results in increased expression of SNX18 mRNA (PMID 25729387)
- [Oxaliplatin co-treated with Topotecan] results in decreased expression of SNX25 mRNA (PMID 25729387)
- [Oxaliplatin co-treated with Topotecan] results in increased expression of SNX9 mRNA (PMID 25729387)
- [Oxaliplatin co-treated with Topotecan] results in increased expression of SOCS3 mRNA (PMID 25729387)
- [Oxaliplatin co-treated with Topotecan] results in increased expression of SOD2 mRNA (PMID 25729387)
- [Oxaliplatin co-treated with Topotecan] results in decreased expression of SORD mRNA (PMID 25729387)
- [Oxaliplatin co-treated with Topotecan] affects the expression of SORL1 mRNA (PMID 25729387)
- [Oxaliplatin co-treated with Topotecan] results in decreased expression of SOS1 mRNA (PMID 25729387)
- [Oxaliplatin co-treated with Topotecan] results in decreased expression of SOS2 mRNA (PMID 25729387)
- [Oxaliplatin co-treated with Topotecan] results in decreased expression of SOWAHA mRNA (PMID 25729387)
- [Oxaliplatin co-treated with Topotecan] results in increased expression of SOWAHC mRNA (PMID 25729387)
- [Oxaliplatin co-treated with Topotecan] results in increased expression of SOX17 mRNA (PMID 25729387)
- [Oxaliplatin co-treated with Topotecan] results in increased expression of SOX18 mRNA (PMID 25729387)
- [Oxaliplatin co-treated with Topotecan] results in decreased expression of SOX6 mRNA (PMID 25729387)
- [Topotecan co-treated with Oxaliplatin] results in decreased expression of SOX6 mRNA (PMID 25729387)
- [Oxaliplatin co-treated with Topotecan] results in decreased expression of SP4 mRNA (PMID 25729387)
- [Oxaliplatin co-treated with Topotecan] results in decreased expression of SPAG5 mRNA (PMID 25729387)
- [Oxaliplatin co-treated with Topotecan] results in decreased expression of SPAG9 mRNA (PMID 25729387)
- [Oxaliplatin co-treated with Topotecan] results in increased expression of SPARC mRNA (PMID 25729387)
- [Oxaliplatin co-treated with Topotecan] results in increased expression of SPATS2L mRNA (PMID 25729387)
- [Oxaliplatin co-treated with Topotecan] results in decreased expression of SPC25 mRNA (PMID 25729387)
- [Oxaliplatin co-treated with Topotecan] results in decreased expression of SPDL1 mRNA (PMID 25729387)
- [Oxaliplatin co-treated with Topotecan] results in decreased expression of SPHK1 mRNA (PMID 25729387)
- [Oxaliplatin co-treated with Topotecan] results in increased expression of SPIC mRNA (PMID 25729387)
- [Oxaliplatin co-treated with Topotecan] results in decreased expression of SPIDR mRNA (PMID 25729387)
- [Oxaliplatin co-treated with Topotecan] results in decreased expression of SPINT1 mRNA (PMID 25729387)
- [Oxaliplatin co-treated with Topotecan] results in increased expression of SPNS2 mRNA (PMID 25729387)
- [Oxaliplatin co-treated with Topotecan] results in increased expression of SPON1 mRNA (PMID 25729387)
- [Oxaliplatin co-treated with Topotecan] results in increased expression of SPON2 mRNA (PMID 25729387)
- [Oxaliplatin co-treated with Topotecan] results in increased expression of SPP1 mRNA (PMID 25729387)
- [Oxaliplatin co-treated with Topotecan] results in decreased expression of SPPL3 mRNA (PMID 25729387)
- [Oxaliplatin co-treated with Topotecan] results in decreased expression of SPR mRNA (PMID 25729387)
- [Oxaliplatin co-treated with Topotecan] results in decreased expression of SPTA1 mRNA (PMID 25729387)
- [Oxaliplatin co-treated with Topotecan] results in decreased expression of SPTSSA mRNA (PMID 25729387)
- [Oxaliplatin co-treated with Topotecan] results in increased expression of SQSTM1 mRNA (PMID 25729387)
- [Oxaliplatin co-treated with Topotecan] results in decreased expression of SRBD1 mRNA (PMID 25729387)
- [Oxaliplatin co-treated with Topotecan] results in increased expression of SRPX mRNA (PMID 25729387)
- [Oxaliplatin co-treated with Topotecan] results in increased expression of SRPX2 mRNA (PMID 25729387)
- [Oxaliplatin co-treated with Topotecan] results in decreased expression of SRSF2 mRNA (PMID 25729387)
- [Oxaliplatin co-treated with Topotecan] results in increased expression of SRXN1 mRNA (PMID 25729387)
- [Oxaliplatin co-treated with Topotecan] results in decreased expression of SSBP2 mRNA (PMID 25729387)
- [Oxaliplatin co-treated with Topotecan] results in decreased expression of SSBP3 mRNA (PMID 25729387)
- [Oxaliplatin co-treated with Topotecan] results in increased expression of SSPN mRNA (PMID 25729387)
- [Oxaliplatin co-treated with Topotecan] results in decreased expression of SSRP1 mRNA (PMID 25729387)
- [Oxaliplatin co-treated with Topotecan] results in increased expression of SSTR3 mRNA (PMID 25729387)
- [Oxaliplatin co-treated with Topotecan] results in decreased expression of ST6GAL1 mRNA (PMID 25729387)
- [Oxaliplatin co-treated with Topotecan] results in decreased expression of ST6GALNAC3 mRNA (PMID 25729387)
- [Oxaliplatin co-treated with Topotecan] results in decreased expression of ST7 mRNA (PMID 25729387)
- [Oxaliplatin co-treated with Topotecan] results in decreased expression of ST8SIA4 mRNA (PMID 25729387)
- [Oxaliplatin co-treated with Topotecan] results in increased expression of STAB1 mRNA (PMID 25729387)
- [Oxaliplatin co-treated with Topotecan] results in decreased expression of STAB2 mRNA (PMID 25729387)
- [Oxaliplatin co-treated with Topotecan] results in decreased expression of STAG1 mRNA (PMID 25729387)
- [Oxaliplatin co-treated with Topotecan] results in decreased expression of STAG2 mRNA (PMID 25729387)
- [Oxaliplatin co-treated with Topotecan] results in decreased expression of STAMBPL1 mRNA (PMID 25729387)
- [Oxaliplatin co-treated with Topotecan] results in increased expression of STARD13 mRNA (PMID 25729387)
- [Oxaliplatin co-treated with Topotecan] results in increased expression of STAT2 mRNA (PMID 25729387)
- [Oxaliplatin co-treated with Topotecan] results in increased expression of STAT3 mRNA (PMID 25729387)
- [Oxaliplatin co-treated with Topotecan] results in increased expression of STC1 mRNA (PMID 25729387)
- [Oxaliplatin co-treated with Topotecan] results in increased expression of STEAP1 mRNA (PMID 25729387)
- [Oxaliplatin co-treated with Topotecan] results in increased expression of STEAP2 mRNA (PMID 25729387)
- [Oxaliplatin co-treated with Topotecan] results in decreased expression of STEAP3 mRNA (PMID 25729387)
- [Oxaliplatin co-treated with Topotecan] results in increased expression of STEAP4 mRNA (PMID 25729387)
- [Oxaliplatin co-treated with Topotecan] results in increased expression of STFA2L2 mRNA (PMID 25729387)
- [Oxaliplatin co-treated with Topotecan] results in increased expression of STFA3 mRNA (PMID 25729387)
- [Oxaliplatin co-treated with Topotecan] results in decreased expression of STIP1 mRNA (PMID 25729387)
- [Oxaliplatin co-treated with Topotecan] results in decreased expression of STK10 mRNA (PMID 25729387)
- [Oxaliplatin co-treated with Topotecan] results in decreased expression of STK3 mRNA (PMID 25729387)
- [Oxaliplatin co-treated with Topotecan] results in decreased expression of STMN1 mRNA (PMID 25729387)
- [Oxaliplatin co-treated with Topotecan] results in increased expression of STON2 mRNA (PMID 25729387)
- [Oxaliplatin co-treated with Topotecan] results in increased expression of STRA6L mRNA (PMID 25729387)
- [Oxaliplatin co-treated with Topotecan] results in decreased expression of STRADB mRNA (PMID 25729387)
- [Oxaliplatin co-treated with Topotecan] results in decreased expression of STRN mRNA (PMID 25729387)
- [Oxaliplatin co-treated with Topotecan] results in decreased expression of STX2 mRNA (PMID 25729387)
- [Oxaliplatin co-treated with Topotecan] results in decreased expression of STX8 mRNA (PMID 25729387)
- [Oxaliplatin co-treated with Topotecan] results in decreased expression of STXBP5 mRNA (PMID 25729387)
- [Oxaliplatin co-treated with Topotecan] results in increased expression of SULT1A1 mRNA (PMID 25729387)
- [Oxaliplatin co-treated with Topotecan] results in decreased expression of SUPT16H mRNA (PMID 25729387)
- [Oxaliplatin co-treated with Topotecan] results in decreased expression of SUV39H1 mRNA (PMID 25729387)
- [Oxaliplatin co-treated with Topotecan] results in decreased expression of SUV39H2 mRNA (PMID 25729387)
- [Oxaliplatin co-treated with Topotecan] results in increased expression of SV2A mRNA (PMID 25729387)
- [Oxaliplatin co-treated with Topotecan] results in decreased expression of SVIL mRNA (PMID 25729387)
- [Oxaliplatin co-treated with Topotecan] results in decreased expression of SVIP mRNA (PMID 25729387)
- [Oxaliplatin co-treated with Topotecan] results in decreased expression of SYNCRIP mRNA (PMID 25729387)
- [Oxaliplatin co-treated with Topotecan] results in decreased expression of SYNE1 mRNA (PMID 25729387)
- [Oxaliplatin co-treated with Topotecan] results in decreased expression of SYNRG mRNA (PMID 25729387)
- [Oxaliplatin co-treated with Topotecan] results in increased expression of SYTL2 mRNA (PMID 25729387)
- [Oxaliplatin co-treated with Topotecan] results in decreased expression of TACC3 mRNA (PMID 25729387)
- [Oxaliplatin co-treated with Topotecan] results in decreased expression of TADA2A mRNA (PMID 25729387)
- [Oxaliplatin co-treated with Topotecan] results in decreased expression of TAF13 mRNA (PMID 25729387)
- [Oxaliplatin co-treated with Topotecan] affects the expression of TAF1D mRNA (PMID 25729387)
- [Oxaliplatin co-treated with Topotecan] results in decreased expression of TAF3 mRNA (PMID 25729387)
- [Oxaliplatin co-treated with Topotecan] results in decreased expression of TAF5 mRNA (PMID 25729387)
- [Oxaliplatin co-treated with Topotecan] results in decreased expression of TAF9 mRNA (PMID 25729387)
- [Oxaliplatin co-treated with Topotecan] results in increased expression of TAGLN mRNA (PMID 25729387)
- [Oxaliplatin co-treated with Topotecan] results in decreased expression of TAMM41 mRNA (PMID 25729387)
- [Oxaliplatin co-treated with Topotecan] results in decreased expression of TANGO2 mRNA (PMID 25729387)
- [Oxaliplatin co-treated with Topotecan] results in decreased expression of TANK mRNA (PMID 25729387)
- [Oxaliplatin co-treated with Topotecan] results in decreased expression of TAPT1 mRNA (PMID 25729387)
- [Oxaliplatin co-treated with Topotecan] results in decreased expression of TARBP2 mRNA (PMID 25729387)
- [Oxaliplatin co-treated with Topotecan] results in decreased expression of TARDBP mRNA (PMID 25729387)
- [Oxaliplatin co-treated with Topotecan] results in increased expression of TAX1BP3 mRNA (PMID 25729387)
- [Oxaliplatin co-treated with Topotecan] results in decreased expression of TBC1D1 mRNA (PMID 25729387)
- [Oxaliplatin co-treated with Topotecan] results in increased expression of TBC1D10C mRNA (PMID 25729387)
- [Oxaliplatin co-treated with Topotecan] results in decreased expression of TBC1D14 mRNA (PMID 25729387)
- [Oxaliplatin co-treated with Topotecan] results in decreased expression of TBC1D24 mRNA (PMID 25729387)
- [Oxaliplatin co-treated with Topotecan] results in decreased expression of TBC1D31 mRNA (PMID 25729387)
- [Oxaliplatin co-treated with Topotecan] results in decreased expression of TBCCD1 mRNA (PMID 25729387)
- [Oxaliplatin co-treated with Topotecan] results in decreased expression of TBL1X mRNA (PMID 25729387)
- [Oxaliplatin co-treated with Topotecan] results in decreased expression of TBL1XR1 mRNA (PMID 25729387)
- [Oxaliplatin co-treated with Topotecan] results in increased expression of TBX15 mRNA (PMID 25729387)
- [Oxaliplatin co-treated with Topotecan] results in increased expression of TCEAL9 mRNA (PMID 25729387)
- [Oxaliplatin co-treated with Topotecan] results in decreased expression of TCF12 mRNA (PMID 25729387)
- [Oxaliplatin co-treated with Topotecan] results in decreased expression of TCF19 mRNA (PMID 25729387)
- [Oxaliplatin co-treated with Topotecan] results in decreased expression of TCF20 mRNA (PMID 25729387)
- [Oxaliplatin co-treated with Topotecan] results in decreased expression of TCF4 mRNA (PMID 25729387)
- [Oxaliplatin co-treated with Topotecan] results in increased expression of TCF7 mRNA (PMID 25729387)
- [Oxaliplatin co-treated with Topotecan] affects the expression of TCF7L2 mRNA (PMID 25729387)
- [Oxaliplatin co-treated with Topotecan] results in increased expression of TCN2 mRNA (PMID 25729387)
- [Oxaliplatin co-treated with Topotecan] results in increased expression of TCRB mRNA (PMID 25729387)
- [Oxaliplatin co-treated with Topotecan] results in decreased expression of TDP1 mRNA (PMID 25729387)
- [Oxaliplatin co-treated with Topotecan] results in decreased expression of TDRD3 mRNA (PMID 25729387)
- [Oxaliplatin co-treated with Topotecan] results in decreased expression of TDRP mRNA (PMID 25729387)
- [Oxaliplatin co-treated with Topotecan] results in increased expression of TEK mRNA (PMID 25729387)
- [Oxaliplatin co-treated with Topotecan] results in decreased expression of TERF1 mRNA (PMID 25729387)
- [Oxaliplatin co-treated with Topotecan] results in decreased expression of TESK2 mRNA (PMID 25729387)
- [Oxaliplatin co-treated with Topotecan] results in decreased expression of TFDP2 mRNA (PMID 25729387)
- [Oxaliplatin co-treated with Topotecan] results in increased expression of TFPI2 mRNA (PMID 25729387)
- [Oxaliplatin co-treated with Topotecan] results in decreased expression of TFR2 mRNA (PMID 25729387)
- [Oxaliplatin co-treated with Topotecan] results in decreased expression of TFRC mRNA (PMID 25729387)
- [Oxaliplatin co-treated with Topotecan] results in increased expression of TGFB2 mRNA (PMID 25729387)
- [Oxaliplatin co-treated with Topotecan] results in decreased expression of TGFBI mRNA (PMID 25729387)
- [Oxaliplatin co-treated with Topotecan] results in increased expression of TGM1 mRNA (PMID 25729387)
- [Oxaliplatin co-treated with Topotecan] results in increased expression of THBD mRNA (PMID 25729387)
- [Oxaliplatin co-treated with Topotecan] results in increased expression of THBS2 mRNA (PMID 25729387)
- [Oxaliplatin co-treated with Topotecan] results in decreased expression of THOC2 mRNA (PMID 25729387)
- [Oxaliplatin co-treated with Topotecan] results in decreased expression of THOC3 mRNA (PMID 25729387)
- [Oxaliplatin co-treated with Topotecan] results in decreased expression of THOC7 mRNA (PMID 25729387)
- [Oxaliplatin co-treated with Topotecan] results in decreased expression of THOP1 mRNA (PMID 25729387)
- [Oxaliplatin co-treated with Topotecan] results in increased expression of THRSP mRNA (PMID 25729387)
- [Oxaliplatin co-treated with Topotecan] results in increased expression of THYN1 mRNA (PMID 25729387)
- [Oxaliplatin co-treated with Topotecan] results in decreased expression of TIAM1 mRNA (PMID 25729387)
- [Oxaliplatin co-treated with Topotecan] results in decreased expression of TIFAB mRNA (PMID 25729387)
- [Oxaliplatin co-treated with Topotecan] results in decreased expression of TIMELESS mRNA (PMID 25729387)
- [Oxaliplatin co-treated with Topotecan] results in decreased expression of TIMM21 mRNA (PMID 25729387)
- [Oxaliplatin co-treated with Topotecan] results in decreased expression of TIMM8A1 mRNA (PMID 25729387)
- [Oxaliplatin co-treated with Topotecan] results in increased expression of TIMP1 mRNA (PMID 25729387)
- [Oxaliplatin co-treated with Topotecan] results in increased expression of TIMP2 mRNA (PMID 25729387)
- [Oxaliplatin co-treated with Topotecan] results in increased expression of TIMP3 mRNA (PMID 25729387)
- [Oxaliplatin co-treated with Topotecan] results in increased expression of TIMP4 mRNA (PMID 25729387)
- [Oxaliplatin co-treated with Topotecan] affects the expression of TJP1 mRNA (PMID 25729387)
- [Oxaliplatin co-treated with Topotecan] results in decreased expression of TJP2 mRNA (PMID 25729387)
